Organism: Pseudomonadaceae
Source: RegPrecise 3
Regulator type: Transcription factor
Regulation mode: activator (repressor)
Genomes: Azotobacter vinelandii AvOP (8 genes); Pseudomonas putida KT2440 (9 genes); Pseudomonas aeruginosa PAO1 (9 genes); Pseudomonas fluorescens Pf-5 (9 genes); Pseudomonas syringae pv. tomato str. DC3000 (9 genes); Pseudomonas stutzeri A1501 (9 genes); Pseudomonas entomophila L48 (9 genes); Pseudomonas mendocina ymp (9 genes)
Most common sites: ATAGTTGACTTAAATGCTCGGGAAT, ATAGTTGATCCTGTTTGTCGGGTAT, ATTCTTGACCGATTTTCTCGGGAAA, ATAGTTGACCTAATTACTCGGATAA, TTAGTTGACCATTTTTCTGGGACAA, ATAGTTGACCGCTTTTCTGGGAGAA

Regulated gene orthologs, most conserved first:
- iscR (Iron-sulfur cluster regulator IscR): 8 of 8 genomes (Avin_40410, PP0841, PA3815, PFL_4966, PSPTO1422, PST_3043, PSEEN1009, Pmen_3512)
- iscS (Cysteine desulfurase (EC 2.8.1.7), IscS subfamily): 8 of 8 genomes (Avin_40400, PP0842, PA3814, PFL_4965, PSPTO1423, PST_3042, PSEEN1010, Pmen_3511)
- iscU (Iron-sulfur cluster assembly scaffold protein IscU): 8 of 8 genomes (Avin_40390, PP0843, PA3813, PFL_4964, PSPTO1424, PST_3041, PSEEN1011, Pmen_3510)
- iscA (Iron binding protein IscA for iron-sulfur cluster assembly): 8 of 8 genomes (Avin_40380, PP0844, PA3812, PFL_4963, PSPTO1425, PST_3040, PSEEN1012, Pmen_3509)
- hscB (Chaperone protein HscB): 8 of 8 genomes (Avin_40370, PP0845, PA3811, PFL_4962, PSPTO1426, PST_3039, PSEEN1013, Pmen_3508)
- hscA (Chaperone protein HscA): 8 of 8 genomes (Avin_40360, PP0846, PA3810, PFL_4961, PSPTO1427, PST_3038, PSEEN1014, Pmen_3507)
- fdx (ferredoxin, 2Fe-2S type, ISC system): 8 of 8 genomes (Avin_40350, PP0847, PA3809, PFL_4960, PSPTO1428, PST_3037, PSEEN1015, Pmen_3506)
- yfhJ (putative Fe-S cluster assembly protein): 8 of 8 genomes (Avin_40340, PP0848, PA3808, PFL_4959, PSPTO1429, PST_3036, PSEEN1016, Pmen_3505)
- erpA (ErpA, essential respiratory protein A / probable iron binding protein from the HesB_IscA_SufA family): 7 of 8 genomes (PP0433, PA0665, PFL_5610, PSPTO0605, PST_0755, PSEEN0461, Pmen_3930)

Regulog: IscR - Pseudomonadaceae
Biological process: Iron-sulfur cluster biogenesis
Effector: Iron-sulfur cluster redox state
Regulator family: Rrf2
